Organism: Homo sapiens
Source: DisGeNet, disease

Members (2):
- PDHA1, PDHB

Category: Juvenile Pyruvate Dehydrogenase Complex Deficiency Disease